Network of the mechanistic Target of Rapamycin (mTOR) signaling pathway
The Role of Mechanistic Target of Rapamycin (mTOR) Complexes Signaling in the Immune Responses. Ghada A. Soliman. Nutrients. 2013 Jun;5(6):2231-2257. PMC3725503, F1

Network of the mechanistic Target of Rapamycin (mTOR) signaling pathway. shows diagram summarizing the inputs and outputs of mTOR signaling network. mTORC1 integrates multiple inputs from signaling pathways including insulin, growth factors, energy, stress, mitogens, and amino acids. Additionally PI3K-mTOR also receives signals from the immune microenvironment such as T Cell Receptors (TCR), and co-stimulatory molecules CD28 (Cluster of Differentiation 28), as well as interleukins. mTORC2 complex activates Akt by phosphorylating it on serine 473, and indirectly activates mTORC1, which in turns phosphorylates its effector S6K on threonine 389.

Candidate Homo sapiens genes, from OCR of the figure and alias matching: CD28, RS1, PDK1, KLF2, TSC2, TSC1, RHEB
